Organism: Homo sapiens
Source: miRTarBase
Content: experimentally tested microRNA to target interactions; genes are those of the organism named

Weak evidence from HITS-CLIP, PMID 19536157 (6):
EIF5A2, MYCBP2, PIGG, TGFBR2, TMEM131L, UCHL3

Weak evidence from HITS-CLIP, PMID 21572407 (1):
- MRPS14 (mitochondrial ribosomal protein S14)

Weak evidence from HITS-CLIP, PMID 23313552 (9):
- AGXT2 (alanine--glyoxylate aminotransferase 2)
- CORO7 (coronin 7)
- DIPK2B (divergent protein kinase domain 2B)
- GPR157 (G protein-coupled receptor 157)
- IPO9 (importin 9)
- NEK9 (NIMA related kinase 9)
- SLC36A2 (solute carrier family 36 member 2)
- TFDP2 (transcription factor Dp-2)
- XRN2 (5'-3' exoribonuclease 2)

Weak evidence from HITS-CLIP, PMID 23824327 (7):
ANAPC16 ASS1 FDX1 SMAD9 SYT11 TMEM87B USP37

Weak evidence from PAR-CLIP, PMID 20371350 (3):
- SCD (stearoyl-CoA desaturase)
- SESN3 (sestrin 3)
- USP9Y (ubiquitin specific peptidase 9 Y-linked)

Weak evidence from PAR-CLIP, PMID 21572407 (6):
FBXO28 GNPTAB HNRNPC PRR14L SLC2A3 TRIM4

Weak evidence from PAR-CLIP, PMID 22012620 (10):
BMP2K, DUSP4, HCFC2, PRIM1, RDH11, RELCH, RND2, TMEM178B, WNK1, ZNF704

Weak evidence from PAR-CLIP, PMID 22100165 (2):
- ALG14 (ALG14 UDP-N-acetylglucosaminyltransferase subunit)
- DUSP16 (dual specificity phosphatase 16)

Weak evidence from PAR-CLIP, PMID 22291592 (3):
SDE2 PRP4K PGM2L1

Weak evidence from PAR-CLIP, PMID 23446348 (7):
- KCTD11 (potassium channel tetramerization domain containing 11)
- RAB3IP (RAB3A interacting protein)
- LAMP2 (lysosome associated membrane protein 2)
- SMARCA5 (SNF2 related chromatin remodeling ATPase 5)
- EPS8 (EGFR pathway substrate 8, signaling adaptor)
- PPWD1 (peptidylprolyl isomerase domain and WD repeat containing 1)
- CREBZF (CREB/ATF bZIP transcription factor)

Weak evidence from PAR-CLIP, PMID 23592263 (4):
- ARPP19 (cAMP regulated phosphoprotein 19)
- LARP1 (La ribonucleoprotein 1, translational regulator)
- NAA40 (N-alpha-acetyltransferase 40, NatD catalytic subunit)
- PSPC1 (paraspeckle component 1)

Weak evidence from PAR-CLIP, PMID 26701625 (2):
- TMED7-TICAM2 (TMED7-TICAM2 readthrough)
- RNF187 (ring finger protein 187)

Weak evidence from PAR-CLIP, PMID 27292025 (3):
APOL6 FBXL3 STK26

microRNA: hsa-miR-606
